Association of the activity of metagene 19 with two distinct image phenotypes
PMC5749594

Automatic matches of the figure's words to Homo sapiens gene names (unchecked): LRIG1, EGF, EGFR, PI3, KRAS
